IRGM promotes autophagy-dependent degradation of RIGI (Human)
GO-CAM causal activity model. Organism: Homo sapiens.
Gene products: IRGM, RIGI, SQSTM1

Steps, upstream to downstream:
1. protein-macromolecule adaptor activity, enabled by IRGM [direct assay: PMID 32715615]
   input: RIGI [PMID 32715615]; SQSTM1 [PMID 32715615]
   occurs in: autophagosome membrane [PMID 30612879]
   part of: negative regulation of type I interferon production [PMID 32715615]
   directly positively regulates (+) step 2 (SQSTM1 protein-macromolecule adaptor activity) [direct assay: PMID 32715615]

2. protein-macromolecule adaptor activity, enabled by SQSTM1 [direct assay: PMID 32715615]
   input: RIGI [PMID 32715615]
   occurs in: autophagosome [PMID 30612879]
   part of: protein targeting to vacuole involved in autophagy (part of macroautophagy (part of protein catabolic process)) [PMID 32715615]